A pathway in Saccharomyces cerevisiae.

How the pathway is wired (the order is not curated; it follows the arrows of the diagram):
1. GTP + H₂O is converted to 7,8-dihydroneopterin triphosphate + (formate, H⁺) (catalysed by FOL2)
2. 7,8-dihydroneopterin triphosphate + H₂O is converted to 7,8-dihydroneopterin 3'-phosphate + (pyrophosphate, H⁺) (catalysed by 3.6.1.67)
3. 7,8-dihydroneopterin 3'-phosphate + H₂O is converted to D-erythro-7,8-dihydroneopterin + phosphate (catalysed by 3.6.1)
4. D-erythro-7,8-dihydroneopterin leads to 6-(hydroxymethyl)-7,8-dihydropterin + Glycoaldehyde (catalysed by FOL1)
5. 6-(hydroxymethyl)-7,8-dihydropterin + ATP is converted to (7,8-dihydropterin-6-yl)methyl diphosphate + AMP (catalysed by FOL1)
6. (7,8-dihydropterin-6-yl)methyl diphosphate + 4-aminobenzoate is converted to 7,8-dihydropteroate + pyrophosphate (catalysed by FOL1)
7. 7,8-dihydropteroate + (ATP, L-glutamate) is converted to 7,8-dihydrofolate monoglutamate + (phosphate, H⁺, ADP) (catalysed by FOL3)
8. 7,8-dihydrofolate monoglutamate is converted to 7,8-dihydrofolate (dashed line)
9. 7,8-dihydrofolate is converted to a tetrahydrofolate (catalysed by DFR1)
10. chorismate + L-glutamine is converted to 4-amino-4-deoxychorismate + L-glutamate (catalysed by ABZ1)
11. 4-amino-4-deoxychorismate is converted to 4-aminobenzoate + (pyruvate, H⁺) (catalysed by ABZ2)

Members (6): ABZ1, FOL2, ABZ2, FOL1, DFR1, FOL3

Compounds: pyrophosphate (CAS 2466-09-3), chorismate (CHEBI:17333), 7,8-dihydrofolate, a tetrahydrofolate (PubChem-compound 25202940), H₂O (HMDB02111), GTP (CAS 2564-35-4), AMP (ChEBI 456215), 7,8-dihydroneopterin triphosphate (HMDB00980), 7,8-dihydroneopterin 3'-phosphate (HMDB06824), ATP (CAS 1927-31-7), phosphate (CAS 14265-44-2), pyruvate (CHEBI:15361), 7,8-dihydropteroate (CHEBI:17839), L-glutamate (CAS 56-86-0), Glycoaldehyde (CHEBI:17071), 4-amino-4-deoxychorismate (CHEBI:58406), formate (CHEBI:15740), (7,8-dihydropterin-6-yl)methyl diphosphate (ChEBI 73083), D-erythro-7,8-dihydroneopterin (HMDB02275), 7,8-dihydrofolate monoglutamate (ChEBI 57451), L-glutamine (CAS 56-85-9), H⁺ (HMDB59597), 4-aminobenzoate (CHEBI:17836), 6-(hydroxymethyl)-7,8-dihydropterin (ChEBI 44841), ADP (CAS 58-64-0)

Pathway name: Folic acid biosynthesis
Saccharomyces cerevisiae pathway, WikiPathways WP555
Classified as: classic metabolic pathway; folate metabolic pathway

Folic acid biosynthesis metabolism, based on corresponding BioCyc / SGD pathways.

References:
- folate biosynthesis II https://pathway.yeastgenome.org/YEAST/NEW-IMAGE?type=PATHWAY&object=PWY3O-45.